Cdkn2c: innate immunity interactions
Curated in InnateDB. Organism: Mus musculus.

- Complex of 45 interactors (physical association; Oasl1 dna, Irf7 dna, Fgl2 dna, Ccl5 dna, Edil3 dna, Hist1h2bb dna, Il10 dna, Rsad2 dna, Ccrn4l dna, Mx1 dna, Cd72 dna, Ifih1 dna, Cmpk2 dna, Zfp583 dna, Cbr2 dna, Oas3 dna, Mx2 dna, Gpr85 dna, Ifi27l2a dna, Bank1 dna, Olfr1230 dna, Oasl2 dna, Il27 dna, Stard6 dna, Ddx60 dna, Ddhd1 dna, Nusap1 dna, Nt5c3 dna, Rtp4 dna, Mrto4 dna, Cenpw dna, Htr2a dna, Siglec1 dna, Fbxo39 dna, Rad51 dna, Usp18 dna, Cdkn2c dna, Rdh14 dna, Plk1 dna, Ddx58 dna, Gm5129 dna, Dhx58 dna). chromatin immunoprecipitation assay, macrophage, bone marrow, PMID 22982991